Category: Colon cancer tissues
Organism: Homo sapiens
Source: UniProt tissue, tissue

Members (4):
RIOX2, RNF43, SH3RF2, SUSD2